Automatic matches of the figure's words to Homo sapiens gene names (unchecked): KEAP1, CUL3, RBX1

Caption: Oxidative stress: Nrf2 signaling pathway (adapted from Hammad et al. [56])
Paper: Exploring the Role of Phenolic Compounds in Chronic Kidney Disease: A Systematic Review. Filipa Baptista, et al. Molecules. 2024 Jun;29(11). PMC11173950, F3
Pathway figure: Oxidative stress: Nrf2 signaling pathway (adapted from Hammad et al
